Catechin (part 5 of 5)
Homo sapiens, Comparative Toxicogenomics Database, MeSH D002392

- [Catechin co-treated with Grape Seed Proanthocyanidins] results in increased expression of TNRC6C mRNA (PMID 24763279)
- [Catechin co-treated with Grape Seed Proanthocyanidins] results in increased expression of TNXB mRNA (PMID 24763279)
- [Catechin co-treated with Grape Seed Proanthocyanidins] results in increased expression of TOR1AIP1 mRNA (PMID 24763279)
- [Catechin co-treated with Grape Seed Proanthocyanidins] results in increased expression of TOR3A mRNA (PMID 24763279)
- [Catechin co-treated with Grape Seed Proanthocyanidins] results in increased expression of TP53TG3 mRNA (PMID 24763279)
- [Catechin co-treated with Grape Seed Proanthocyanidins] results in decreased expression of TPD52L3 mRNA (PMID 24763279)
- [Catechin co-treated with Grape Seed Proanthocyanidins] results in decreased expression of TPR mRNA (PMID 24763279)
- [Catechin co-treated with Grape Seed Proanthocyanidins] results in decreased expression of TRAF3IP3 mRNA (PMID 24763279)
- [Catechin co-treated with Grape Seed Proanthocyanidins] results in increased expression of TREX2 mRNA (PMID 24763279)
- [Catechin co-treated with Grape Seed Proanthocyanidins] results in increased expression of TRIL mRNA (PMID 24763279)
- [Catechin co-treated with Grape Seed Proanthocyanidins] results in decreased expression of TRIM13 mRNA (PMID 24763279)
- [Catechin co-treated with Grape Seed Proanthocyanidins] results in increased expression of TRIM35 mRNA (PMID 24763279)
- [Catechin co-treated with Grape Seed Proanthocyanidins] results in increased expression of TRIM47 mRNA (PMID 24763279)
- [Catechin co-treated with Grape Seed Proanthocyanidins] results in decreased expression of TRIM55 mRNA (PMID 24763279)
- [Catechin co-treated with Grape Seed Proanthocyanidins] results in increased expression of TRIM63 mRNA (PMID 24763279)
- [Catechin co-treated with Grape Seed Proanthocyanidins] results in increased expression of TRIQK mRNA (PMID 24763279)
- [Catechin co-treated with Grape Seed Proanthocyanidins] results in decreased expression of TRPC4 mRNA (PMID 24763279)
- [Catechin co-treated with Grape Seed Proanthocyanidins] results in increased expression of TRPC6 mRNA (PMID 24763279)
- [Catechin co-treated with Grape Seed Proanthocyanidins] results in decreased expression of TSBP1 mRNA (PMID 24763279)
- [Catechin co-treated with Grape Seed Proanthocyanidins] results in decreased expression of TSC22D1-AS1 mRNA (PMID 24763279)
- [Catechin co-treated with Grape Seed Proanthocyanidins] results in increased expression of TSG101 mRNA (PMID 24763279)
- [Catechin co-treated with Grape Seed Proanthocyanidins] results in increased expression of TSPAN13 mRNA (PMID 24763279)
- [Catechin co-treated with Grape Seed Proanthocyanidins] results in increased expression of TSPAN15 mRNA (PMID 24763279)
- [Catechin co-treated with Grape Seed Proanthocyanidins] results in decreased expression of TTC35 mRNA (PMID 24763279)
- [Catechin co-treated with Grape Seed Proanthocyanidins] results in decreased expression of TTC39C mRNA (PMID 24763279)
- [Catechin co-treated with Grape Seed Proanthocyanidins] results in decreased expression of TTC41P mRNA (PMID 24763279)
- [Catechin co-treated with Grape Seed Proanthocyanidins] results in increased expression of TTPAL mRNA (PMID 24763279)
- [Catechin co-treated with Grape Seed Proanthocyanidins] results in increased expression of TUBB2B mRNA (PMID 24763279)
- [Catechin co-treated with Grape Seed Proanthocyanidins] results in decreased expression of TUBGCP6 mRNA (PMID 24763279)
- [Catechin co-treated with Grape Seed Proanthocyanidins] results in decreased expression of TXLNA mRNA (PMID 24763279)
- Catechin inhibits the reaction [Oxygen deficiency results in decreased expression of TXNRD1 protein] (PMID 35883890)
- [Oxygen deficiency co-treated with Catechin] results in increased expression of TXNRD1 mRNA (PMID 35883890)
- [Catechin co-treated with Grape Seed Proanthocyanidins] results in decreased expression of TXNRD3 mRNA (PMID 24763279)
- [Catechin co-treated with Grape Seed Proanthocyanidins] results in increased expression of UBE2A mRNA (PMID 24763279)
- [Catechin co-treated with Grape Seed Proanthocyanidins] results in decreased expression of UBXN1 mRNA (PMID 24763279)
- [Catechin co-treated with Grape Seed Proanthocyanidins] results in increased expression of UMODL1 mRNA (PMID 24763279)
- [Catechin co-treated with Grape Seed Proanthocyanidins] results in increased expression of UNC5A mRNA (PMID 24763279)
- [Catechin co-treated with Grape Seed Proanthocyanidins] results in increased expression of USF3 mRNA (PMID 24763279)
- [Catechin co-treated with Grape Seed Proanthocyanidins] results in increased expression of VAC14 mRNA (PMID 24763279)
- [Catechin co-treated with Grape Seed Proanthocyanidins] results in decreased expression of VMA22 mRNA (PMID 24763279)
- [Catechin co-treated with Grape Seed Proanthocyanidins] results in decreased expression of VN1R3 mRNA (PMID 24763279)
- [Catechin co-treated with Grape Seed Proanthocyanidins] results in decreased expression of VPS16 mRNA (PMID 24763279)
- [Catechin co-treated with Grape Seed Proanthocyanidins] results in decreased expression of VPS36 mRNA (PMID 24763279)
- [Catechin co-treated with Grape Seed Proanthocyanidins] results in increased expression of VPS9D1-AS1 mRNA (PMID 24763279)
- [Catechin co-treated with Grape Seed Proanthocyanidins] results in decreased expression of VRK2 mRNA (PMID 24763279)
- [Catechin co-treated with Grape Seed Proanthocyanidins] results in increased expression of VTN mRNA (PMID 24763279)
- [Catechin co-treated with Grape Seed Proanthocyanidins] results in decreased expression of VWA3A mRNA (PMID 24763279)
- [Catechin co-treated with Grape Seed Proanthocyanidins] results in increased expression of VWA5A mRNA (PMID 24763279)
- [Catechin co-treated with Grape Seed Proanthocyanidins] results in decreased expression of VWA5B1 mRNA (PMID 24763279)
- [Catechin co-treated with Grape Seed Proanthocyanidins] results in decreased expression of VWC2 mRNA (PMID 24763279)
- [Catechin co-treated with Grape Seed Proanthocyanidins] results in decreased expression of WASHC1 mRNA (PMID 24763279)
- [Catechin co-treated with Grape Seed Proanthocyanidins] results in increased expression of WDFY3-AS2 mRNA (PMID 24763279)
- [Catechin co-treated with Grape Seed Proanthocyanidins] results in increased expression of WDHD1 mRNA (PMID 24763279)
- [Catechin co-treated with Grape Seed Proanthocyanidins] results in increased expression of WDR82 mRNA (PMID 24763279)
- [Catechin co-treated with Grape Seed Proanthocyanidins] results in decreased expression of WDR87 mRNA (PMID 24763279)
- [Catechin co-treated with Grape Seed Proanthocyanidins] results in decreased expression of WHAMMP3 mRNA (PMID 24763279)
- [Catechin co-treated with Grape Seed Proanthocyanidins] results in decreased expression of WNT4 mRNA (PMID 24763279)
- [Catechin co-treated with Grape Seed Proanthocyanidins] results in decreased expression of XBP1 mRNA (PMID 24763279)
- [Catechin co-treated with Grape Seed Proanthocyanidins] results in decreased expression of YPEL1 mRNA (PMID 24763279)
- [Catechin co-treated with Grape Seed Proanthocyanidins] results in increased expression of ZBTB22 mRNA (PMID 24763279)
- [Catechin co-treated with Grape Seed Proanthocyanidins] results in decreased expression of ZCCHC18 mRNA (PMID 24763279)
- [Catechin co-treated with Grape Seed Proanthocyanidins] results in decreased expression of ZCWPW2 mRNA (PMID 24763279)
- [Catechin co-treated with Grape Seed Proanthocyanidins] results in increased expression of ZFAND2A mRNA (PMID 24763279)
- [Catechin co-treated with Grape Seed Proanthocyanidins] results in increased expression of ZFAND2B mRNA (PMID 24763279)
- [Catechin co-treated with Grape Seed Proanthocyanidins] results in decreased expression of ZFAT mRNA (PMID 24763279)
- [Catechin co-treated with Grape Seed Proanthocyanidins] results in decreased expression of ZFYVE26 mRNA (PMID 24763279)
- [Catechin co-treated with Grape Seed Proanthocyanidins] results in decreased expression of ZMIZ2 mRNA (PMID 24763279)
- [Catechin co-treated with Grape Seed Proanthocyanidins] results in increased expression of ZMYM3 mRNA (PMID 24763279)
- [Catechin co-treated with Grape Seed Proanthocyanidins] results in decreased expression of ZNF154 mRNA (PMID 24763279)
- [Catechin co-treated with Grape Seed Proanthocyanidins] results in decreased expression of ZNF229 mRNA (PMID 24763279)
- [Catechin co-treated with Grape Seed Proanthocyanidins] results in decreased expression of ZNF266 mRNA (PMID 24763279)
- [Catechin co-treated with Grape Seed Proanthocyanidins] results in decreased expression of ZNF280C mRNA (PMID 24763279)
- [Catechin co-treated with Grape Seed Proanthocyanidins] results in decreased expression of ZNF343 mRNA (PMID 24763279)
- [Catechin co-treated with Grape Seed Proanthocyanidins] results in decreased expression of ZNF354B mRNA (PMID 24763279)
- [Catechin co-treated with Grape Seed Proanthocyanidins] results in decreased expression of ZNF419 mRNA (PMID 24763279)
- [Catechin co-treated with Grape Seed Proanthocyanidins] results in decreased expression of ZNF423 mRNA (PMID 24763279)
- [Catechin co-treated with Grape Seed Proanthocyanidins] results in decreased expression of ZNF432 mRNA (PMID 24763279)
- [Catechin co-treated with Grape Seed Proanthocyanidins] results in decreased expression of ZNF442 mRNA (PMID 24763279)
- [Catechin co-treated with Grape Seed Proanthocyanidins] results in increased expression of ZNF529 mRNA (PMID 24763279)
- [Catechin co-treated with Grape Seed Proanthocyanidins] results in increased expression of ZNF572 mRNA (PMID 24763279)
- [Catechin co-treated with Grape Seed Proanthocyanidins] results in decreased expression of ZNF608 mRNA (PMID 24763279)
- [Catechin co-treated with Grape Seed Proanthocyanidins] results in decreased expression of ZNF658 mRNA (PMID 24763279)
- [Catechin co-treated with Grape Seed Proanthocyanidins] results in decreased expression of ZNF671 mRNA (PMID 24763279)
- [Catechin co-treated with Grape Seed Proanthocyanidins] results in increased expression of ZNF71 mRNA (PMID 24763279)
- [Catechin co-treated with Grape Seed Proanthocyanidins] results in increased expression of ZNF74 mRNA (PMID 24763279)
- [Catechin co-treated with Grape Seed Proanthocyanidins] results in increased expression of ZNF770 mRNA (PMID 24763279)
- [Catechin co-treated with Grape Seed Proanthocyanidins] results in decreased expression of ZSCAN5C mRNA (PMID 24763279)
- [Catechin co-treated with Grape Seed Proanthocyanidins] results in decreased expression of ZSCAN9 mRNA (PMID 24763279)

Effects on cell and tissue processes:
- Catechin inhibits the reaction [Cadmium results in increased apoptotic process], in Embryonic Stem Cells, Myocytes, Cardiac, Cells, Cultured (PMID 29993192)
- Catechin promotes the reaction [epigallocatechin gallate results in increased apoptotic process], in Lung, Cell Line, Tumor (PMID 10518005)
- Catechin results in increased apoptotic process, in Stomach, Cell Line, Tumor (PMID 39009138)
- cynarine inhibits the reaction [Catechin results in increased apoptotic process], in Stomach, Cell Line, Tumor (PMID 39009138)
- [Viper Venoms co-treated with Catechin] affects blood coagulation, in Blood (PMID 32830399)
- [Catechin co-treated with Hydrocortisone co-treated with tert-Butylhydroperoxide] results in decreased cell growth, in Monocytes, Cell Line (PMID 29935159)
- Catechin affects the reaction [AGT protein results in increased cell migration], in Mesenteric Arteries, Myocytes, Smooth Muscle, Cells, Cultured (PMID 22295890)
- Catechin promotes the reaction [Quercetin inhibits the reaction [AGT protein results in increased cell migration]], in Mesenteric Arteries, Myocytes, Smooth Muscle, Cells, Cultured (PMID 22295890)
- [Quercetin co-treated with Catechin] inhibits the reaction [AGT protein results in increased cell population proliferation], in Mesenteric Arteries, Myocytes, Smooth Muscle, Cells, Cultured (PMID 22295890)
- Catechin inhibits the reaction [Cadmium results in decreased cellular metabolic process], in Embryonic Stem Cells, Myocytes, Cardiac, Cells, Cultured (PMID 29993192)
- Catechin results in decreased cellular metabolic process, in Stomach, Cell Line, Tumor (PMID 39009138)
- Catechin inhibits the reaction [Viper Venoms results in increased cytolysis], in Blood (PMID 32830399)
- Catechin inhibits the reaction [2-amino-1-methyl-6-phenylimidazo(4,5-b)pyridine results in increased DNA modification], in Hep G2 Cells (PMID 20583320)
- Catechin inhibits the reaction [[2-amino-1-methyl-6-phenylimidazo(4,5-b)pyridine results in increased DNA modification] which results in increased oxidation of Purines], in Hep G2 Cells (PMID 20583320)
- Catechin inhibits the reaction [[2-amino-1-methyl-6-phenylimidazo(4,5-b)pyridine results in increased DNA modification] which results in increased oxidation of Pyrimidines], in Hep G2 Cells (PMID 20583320)
- Catechin inhibits the reaction [2-amino-3,8-dimethylimidazo(4,5-f)quinoxaline results in increased DNA modification], in Hep G2 Cells (PMID 20583320)
- Catechin inhibits the reaction [[2-amino-3,8-dimethylimidazo(4,5-f)quinoxaline results in increased DNA modification] which results in increased oxidation of Purines], in Hep G2 Cells (PMID 20583320)
- Catechin inhibits the reaction [3,4,8-trimethylimidazo(4,5-f)quinoxalin-2-amine results in increased DNA modification], in Hep G2 Cells (PMID 20583320)
- Catechin inhibits the reaction [[3,4,8-trimethylimidazo(4,5-f)quinoxalin-2-amine results in increased DNA modification] which results in increased oxidation of Purines], in Hep G2 Cells (PMID 20583320)
- [Catechin affects mitotic cell cycle process] which results in increased G2/M transition of mitotic cell cycle, in Stomach, Cell Line, Tumor (PMID 39009138)
- Catechin inhibits the reaction [[Arachidonic Acid co-treated with Iron] results in increased glutathione metabolic process], in Hep G2 Cells (PMID 30626086)
- Catechin inhibits the reaction [[[Arachidonic Acid co-treated with Iron] results in increased glutathione metabolic process] which results in decreased abundance of Glutathione], in Hep G2 Cells (PMID 30626086)
- Catechin inhibits the reaction [tert-Butylhydroperoxide results in decreased histone deacetylase activity], in Monocytes, Cell Line, Cell Nucleus (PMID 29935159)
- Catechin analog inhibits the reaction [Tetradecanoylphorbol Acetate results in increased hypochlorous acid biosynthetic process], in Neutrophils, Cells, Cultured (PMID 26187476)
- [epigallocatechin gallate co-treated with gallocatechol co-treated with epicatechin gallate co-treated with Catechin analog] inhibits the reaction [Tetradecanoylphorbol Acetate results in increased hypochlorous acid biosynthetic process], in Neutrophils, Cells, Cultured (PMID 26187476)
- Catechin affects the reaction [Glucose promotes the reaction [Copper Sulfate results in increased lipid catabolic process]], in Plasma (PMID 19489629)
- Catechin affects the reaction [Glucose promotes the reaction [Copper Sulfate results in increased low-density lipoprotein particle remodeling]], in Plasma (PMID 19489629)
- Catechin results in decreased membrane lipid catabolic process, in Erythrocytes (PMID 19084570)
- [bisphenol F affects metabolic process] which affects the abundance of Catechin, in Colon (PMID 34774955)
- Catechin affects mitotic cell cycle process, in Stomach, Cell Line, Tumor (PMID 39009138)
- Catechin results in increased NADPH-hemoprotein reductase activity, in MCF-7 Cells (PMID 9920463)
- [Quercetin co-treated with Catechin] inhibits the reaction [AGT protein results in increased NAD(P)H oxidase H2O2-forming activity], in Mesenteric Arteries, Myocytes, Smooth Muscle, Cells, Cultured (PMID 22295890)
- Catechin inhibits the reaction [Glucose affects negative regulation of cAMP-dependent protein kinase activity], in Hep G2 Cells (PMID 24262486)
- Catechin inhibits the reaction [[Arachidonic Acid co-treated with Iron] results in increased negative regulation of cell population proliferation], in Hep G2 Cells (PMID 30626086)
- Catechin inhibits the reaction [Glucose affects negative regulation of cellular response to insulin stimulus], in Hep G2 Cells (PMID 24262486)
- Catechin inhibits the reaction [Glucose affects negative regulation of glucose import], in Hep G2 Cells (PMID 24262486)
- Catechin analog results in increased negative regulation of hydrogen peroxide biosynthetic process, in Neutrophils, Cells, Cultured (PMID 26187476)
- [epigallocatechin gallate co-treated with gallocatechol co-treated with epicatechin gallate co-treated with Catechin analog] results in increased negative regulation of hydrogen peroxide biosynthetic process, in Neutrophils, Cells, Cultured (PMID 26187476)
- Catechin inhibits the reaction [Glucose affects negative regulation of insulin receptor signaling pathway], in Hep G2 Cells (PMID 24262486)
- Catechin inhibits the reaction [Glucose affects negative regulation of phosphatidylinositol 3-kinase signaling], in Hep G2 Cells (PMID 24262486)
- Catechin inhibits the reaction [Glucose affects negative regulation of protein kinase B signaling], in Hep G2 Cells (PMID 24262486)
- Catechin inhibits the reaction [Viper Venoms results in increased phospholipase A2 activity], in Blood (PMID 32830399)
- Catechin results in increased positive regulation of apoptotic DNA fragmentation, in MCF-7 Cells (PMID 23706674)
- Catechin analog results in increased positive regulation of cell death, in Neutrophils, Cells, Cultured (PMID 26187476)
- Catechin inhibits the reaction [Oxygen deficiency results in increased positive regulation of cellular response to hypoxia], in Kidney Tubules, Proximal, Cell Line (PMID 35883890)
- TXNRD1 affects the reaction [Catechin inhibits the reaction [Oxygen deficiency results in increased positive regulation of cellular response to hypoxia]], in Kidney Tubules, Proximal, Cell Line (PMID 35883890)
- Catechin results in increased positive regulation of glucuronosyltransferase activity, in Hep G2 Cells (PMID 20583320)
- Catechin analog inhibits the reaction [Tetradecanoylphorbol Acetate results in increased positive regulation of hydrogen peroxide biosynthetic process], in Neutrophils, Cells, Cultured (PMID 26187476)
- [epigallocatechin gallate co-treated with gallocatechol co-treated with epicatechin gallate co-treated with Catechin analog] inhibits the reaction [Tetradecanoylphorbol Acetate results in increased positive regulation of hydrogen peroxide biosynthetic process], in Neutrophils, Cells, Cultured (PMID 26187476)
- Catechin inhibits the reaction [Hydrogen Peroxide results in increased positive regulation of hydrogen peroxide-induced cell death], in Kidney Tubules, Proximal, Cell Line (PMID 35883890)
- [epigallocatechin gallate co-treated with gallocatechol co-treated with epicatechin gallate co-treated with Catechin analog] inhibits the reaction [N-Formylmethionine Leucyl-Phenylalanine results in increased positive regulation of neutrophil chemotaxis], in Neutrophils, Cells, Cultured (PMID 26187476)
- Catechin analog inhibits the reaction [Lipopolysaccharides results in increased positive regulation of nitric oxide biosynthetic process], in Neutrophils, Cells, Cultured (PMID 26187476)
- [epigallocatechin gallate co-treated with gallocatechol co-treated with epicatechin gallate co-treated with Catechin analog] inhibits the reaction [Lipopolysaccharides results in increased positive regulation of nitric oxide biosynthetic process], in Neutrophils, Cells, Cultured (PMID 26187476)
- Catechin inhibits the reaction [Oxygen deficiency results in increased positive regulation of oxidative stress-induced cell death], in Kidney Tubules, Proximal, Cell Line (PMID 35883890)
- TXNRD1 affects the reaction [Catechin inhibits the reaction [Oxygen deficiency results in increased positive regulation of oxidative stress-induced cell death]], in Kidney Tubules, Proximal, Cell Line (PMID 35883890)
- [epigallocatechin gallate co-treated with gallocatechol co-treated with epicatechin gallate co-treated with Catechin analog] promotes the reaction [Zymosan results in increased positive regulation of phagocytosis], in Neutrophils, Cells, Cultured (PMID 26187476)
- Catechin inhibits the reaction [[Arachidonic Acid co-treated with Iron] results in increased positive regulation of reactive oxygen species biosynthetic process], in Hep G2 Cells (PMID 30626086)
- Catechin inhibits the reaction [[Oxygen deficiency results in increased positive regulation of reactive oxygen species biosynthetic process] which results in increased abundance of Reactive Oxygen Species], in Kidney Tubules, Proximal, Cell Line (PMID 35883890)
- Catechin analog promotes the reaction [N-Formylmethionine Leucyl-Phenylalanine results in increased positive regulation of release of sequestered calcium ion into cytosol], in Neutrophils, Cells, Cultured (PMID 26187476)
- [epigallocatechin gallate co-treated with gallocatechol co-treated with epicatechin gallate co-treated with Catechin analog] promotes the reaction [N-Formylmethionine Leucyl-Phenylalanine results in increased positive regulation of release of sequestered calcium ion into cytosol], in Neutrophils, Cells, Cultured (PMID 26187476)
- Catechin analog inhibits the reaction [Tetradecanoylphorbol Acetate results in increased positive regulation of superoxide anion generation], in Neutrophils, Cells, Cultured (PMID 26187476)
- [epigallocatechin gallate co-treated with gallocatechol co-treated with epicatechin gallate co-treated with Catechin analog] inhibits the reaction [Tetradecanoylphorbol Acetate results in increased positive regulation of superoxide anion generation], in Neutrophils, Cells, Cultured (PMID 26187476)
- [epigallocatechin gallate co-treated with gallocatechol co-treated with epicatechin gallate co-treated with Catechin analog] inhibits the reaction [Zymosan results in increased positive regulation of superoxide anion generation], in Neutrophils, Cells, Cultured (PMID 26187476)
- Catechin analog results in increased positive regulation of superoxide dismutase activity, in Neutrophils, Cells, Cultured (PMID 26187476)
- [epigallocatechin gallate co-treated with gallocatechol co-treated with epicatechin gallate co-treated with Catechin analog] results in increased positive regulation of superoxide dismutase activity, in Neutrophils, Cells, Cultured (PMID 26187476)
- Catechin inhibits the reaction [AGT protein results in increased reactive oxygen species biosynthetic process], in Mesenteric Arteries, Myocytes, Smooth Muscle, Cells, Cultured (PMID 22295890)
- Catechin promotes the reaction [Quercetin inhibits the reaction [AGT protein results in increased reactive oxygen species biosynthetic process]], in Mesenteric Arteries, Myocytes, Smooth Muscle, Cells, Cultured (PMID 22295890)
- Quercetin promotes the reaction [Catechin inhibits the reaction [AGT protein results in increased reactive oxygen species biosynthetic process]], in Mesenteric Arteries, Myocytes, Smooth Muscle, Cells, Cultured (PMID 22295890)
- Catechin inhibits the reaction [[Cadmium results in increased reactive oxygen species metabolic process] which results in increased abundance of Reactive Oxygen Species], in Embryonic Stem Cells, Myocytes, Cardiac, Cells, Cultured (PMID 29993192)
- Catechin inhibits the reaction [Glucose affects regulation of glucose metabolic process], in Hep G2 Cells (PMID 24262486)
- Catechin inhibits the reaction [Glucose affects regulation of glycogen metabolic process], in Hep G2 Cells (PMID 24262486)
- Catechin inhibits the reaction [Oxygen deficiency affects regulation of mitochondrial membrane potential], in Kidney Tubules, Proximal, Cell Line, Mitochondria, Mitochondrial Membranes (PMID 35883890)
- Catechin inhibits the reaction [Viper Venoms results in increased serine-type peptidase activity], in Blood (PMID 32830399)
- Catechin affects the reaction [[Copper Sulfate co-treated with Glucose] results in increased vitamin E metabolic process], in Plasma (PMID 19489629)
- Catechin results in decreased wound healing, spreading of cells, in Stomach, Cell Line, Tumor (PMID 39009138)
